# GBF1
Organism: Homo sapiens
Identifier: Q92538
Protein name: Golgi-specific brefeldin A-resistance guanine nucleotide exchange factor 1

Regulation collected from pathway and interaction resources:
- PRKAA1 (5'-AMP-activated protein kinase catalytic subunit alpha-1) inhibits GBF1 [HPRD, PhosphoSite, SIGNOR, Sparser; PMID 18063581, 28389568, 33208442, 24728583]
- BTRC+CUL1+SKP1 complex inhibits GBF1 [SIGNOR; PMID 29898406]
- CSNK2A1 (Casein kinase II subunit alpha) inhibits GBF1 [PhosphoSite, SIGNOR; PMID 29898406]
- PRKAA1+PRKAA2+PRKAB1+PRKAB2+PRKAG1+PRKAG2+PRKAG3 complex inhibits GBF1 [SIGNOR; PMID 18063581]
- PRKAG2 (5'-AMP-activated protein kinase subunit gamma-2) acts on GBF1 [SIGNOR; PMID 18063581]
- Signalling regulators without a cited paper, each acts on GBF1: AURKB [PhosphoSite]
- Signalling regulators without a cited paper, each activates GBF1: GNA12, GNA13, GNB1, GNGT1 [Wang]
- AR (Androgen receptor) regulates transcription of GBF1 [HTRIdb; PMID 20610535]
- Phosphorylation at Ser174 by AURKB [PhosphoSite]
- Phosphorylation at Ser292 by CSNK2A1 [PhosphoSite, SIGNOR; PMID 29898406]
- Phosphorylation at Ser297 by CSNK2A1 [PhosphoSite, SIGNOR; PMID 29898406]
- Phosphorylation at Thr1337 by PRKAG2 [HPRD, PhosphoSite, SIGNOR, Sparser; PMID 18063581, 24728583]; PRKAG1 [HPRD, PhosphoSite, SIGNOR, Sparser; PMID 18063581, 24728583]; PRKAG3 [HPRD, PhosphoSite, SIGNOR, Sparser; PMID 18063581, 24728583]; PRKAA1 [HPRD, PhosphoSite, SIGNOR, Sparser; PMID 18063581, 24728583]; PRKAB1 [HPRD, PhosphoSite, SIGNOR, Sparser; PMID 18063581, 24728583]; PRKAB2 [HPRD, PhosphoSite, SIGNOR, Sparser; PMID 18063581, 24728583]; PRKAA2 [HPRD, PhosphoSite, SIGNOR, Sparser; PMID 18063581, 24728583]
- Binding partners, no direction known: COPG1 [BioGRID, SPIKE; PMID 19039328, 30567983]; YWHAB [HINT, IntAct, SPIKE; PMID 17353931, 24255178, 35271311, 17145710]; YWHAG [DOMINO, HINT, HPRD, IntAct, SPIKE; PMID 15324660, 17353931, 35271311, 36931259, 17145710]

Intercellular roles and location: intracellular, receptor, transmembrane